MNXR196753: reaction in the MetaNetX namespace

Reaction: 1-phenyl-3-(2,4,6-trihydroxyphenyl)propane-1,3-dione (MNXM1364769) = 2,5,7-trihydroxy-2-phenyl-2,3-dihydro-4H-chromen-4-one (MNXM26602)
Mass and charge balanced.
Compounds:
- 1-phenyl-3-(2,4,6-trihydroxyphenyl)propane-1,3-dione (MNXM1364769; metacycM:CPD-15078), C15H12O5, charge 0, SMILES O=C(CC(=O)C1=C(O)C=C(O)C=C1O)C1=CC=CC=C1
- 2,5,7-trihydroxy-2-phenyl-2,3-dihydro-4H-chromen-4-one (MNXM26602; chebi:142232), C15H12O5, charge 0, SMILES O=C1CC(O)(C2=CC=CC=C2)OC2=C1C(O)=CC(O)=C2

The same reaction in each source database:
- MetaCyc RXN-14084: 2,5,7-trihydroxyflavanone + H+ <=> 1-phenyl-3-(2,4,6-trihydroxyphenyl)propane-1,3-dione
